MNXR113667: (1'S,5'R)-hydroxyaverantin:NAD+ oxidoreductase

Reaction: NADH (MNXM10) + 2 H(+) (MNXM1) + (S)-5'-oxoaverantin (MNXM8155) = (1'S,5'R)-5'-hydroxyaverantin (MNXM741541) + NAD(+) (MNXM8)
Mass and charge balanced.
Compounds:
- NADH (MNXM10; chebi:57945), C21H27N7O14P2, charge -2, SMILES NC(=O)C1=CN([C@@H]2O[C@H](COP(=O)([O-])OP(=O)([O-])OC[C@H]3O[C@@H](N4C=NC5=C4N=CN=C5N)[C@H](O)[C@@H]3O)[C@@H](O)[C@H]2O)C=CC1
- H(+) (MNXM1; mnx:PROTON), H, charge 1, SMILES [H+]
- (S)-5'-oxoaverantin (MNXM8155; chebi:77933), C20H17O8, charge -1, SMILES CC(=O)CCC[C@H](O)C1=C(O)C=C2C(=O)C3=C(C(=O)C2=C1O)C(O)=CC([O-])=C3
- (1'S,5'R)-5'-hydroxyaverantin (MNXM741541; chebi:71536), C20H20O8, charge 0, SMILES C[C@@H](O)CCC[C@H](O)C1=C(O)C=C2C(=O)C3=C(C(=O)C2=C1O)C(O)=CC(O)=C3
- NAD(+) (MNXM8; chebi:57540), C21H26N7O14P2, charge -1, SMILES NC(=O)C1=CC=C[N+]([C@@H]2O[C@H](COP(=O)([O-])OP(=O)([O-])OC[C@H]3O[C@@H](N4C=NC5=C4N=CN=C5N)[C@H](O)[C@@H]3O)[C@@H](O)[C@H]2O)=C1
EC numbers: 1.1.1.352 (5'-hydroxyaverantin dehydrogenase)

The same reaction in each source database:
- KEGG R10311 ((1'S,5'R)-hydroxyaverantin:NAD+ oxidoreductase): (1'S,5'R)-5'-Hydroxyaverantin + NAD+ <=> 5'-Oxoaverantin + NADH + H+
- MetaCyc RXN-9484: (1'S,5'R)-hydroxyaverantin + NAD+ => H+ + 5'-oxoaverantin + NADH
- Rhea 35479: (1'S,5'R)-5'-hydroxyaverantin + NAD(+) = (S)-5'-oxoaverantin + NADH + 2 H(+)
- ModelSEED rxn25610 (RXN-9484.c): NAD + (1'S,5'R)-hydroxyaverantin = NADH + H+ + 5'-ketoaverantin
- ModelSEED rxn40145 ((1'S,5'R)-hydroxyaverantin:NAD+ oxidoreductase): NAD + (1'S,5'R)-5'-Hydroxyaverantin = NADH + H+ + 5'-ketoaverantin
